EC 1.5.3.19: 4-methylaminobutanoate oxidase (formaldehyde-forming) (BRENDA)
Reaction: 4-methylaminobutanoate + O2 + H2O = 4-aminobutanoate + formaldehyde + H2O2
Class: Oxidoreductases > Acting on the CH-NH group of donors > With oxygen as acceptor
Synonyms: gamma-N-methylaminobutanoate oxidase, gamma-N-methylaminobutyrate oxidase, mabO
BRENDA pathways: creatinine degradation
KEGG pathways: Glycine, serine and threonine metabolism
MetaCyc pathways: creatinine degradation I; creatinine degradation II; glycine betaine degradation I; nicotine degradation I (pyridine pathway)

Protein:
- Paenarthrobacter nicotinovorans [Chiribau 2004, Chiribau 2006, Chiribau 2005]

Substrates and products:
- no substrate: dimethylglycine, 2-methylaminoethanol, methylaminopropylamine, methylaminopropionnitrile, 12-(methylamino)lauric acid; Paenarthrobacter nicotinovorans [Chiribau 2004]
- 4-methylaminobutanoate + O2 + H2O -> 4-aminobutanoate + formaldehyde + H2O2; Paenarthrobacter nicotinovorans [Chiribau 2004]
- sarcosine + O2 + H2O -> glycine + formaldehyde + H2O2 (about 200fold decrease in rate compared to 4-methylaminobutanoate); Paenarthrobacter nicotinovorans [Chiribau 2004]

Cofactors:
- flavin (1 flavin molecule per protein molecule, flavin is covalently attached. Enzyme is able to perform oxidation reactions which involve a 2-electron reduction of the flavin cofactor); Paenarthrobacter nicotinovorans [Chiribau 2004]

KM:
- 0.14 mM for 4-methylaminobutanoate (pH 10, temperature not specified in the publication); Paenarthrobacter nicotinovorans [Chiribau 2004]
- 25 mM for sarcosine (pH 10, temperature not specified in the publication); Paenarthrobacter nicotinovorans [Chiribau 2004]

kcat:
- 4 s-1 for sarcosine (pH 10, temperature not specified in the publication); Paenarthrobacter nicotinovorans [Chiribau 2004]
- 800 s-1 for 4-methylaminobutanoate (pH 10, temperature not specified in the publication); Paenarthrobacter nicotinovorans [Chiribau 2004]

Function:
- physiological function (in nicotine breakdown, two alternative pathways for the final steps in the catabolism of 4-methylaminobutanoate could be identified. 4-Methylaminobutanoate may be demethylated to gamma-N-aminobutyrate by gamma-N-methylaminobutanoate oxidase, EC 1.5.3.19. In an alternative pathway, amine oxidase, EC 1.5.3.21, removes methylamine from 4-methylaminobutanoate with the formation of succinic semialdehyde. Kinetic analyses suggest that demethylation predominates over deamination of 4-methylaminobutanoate); Paenarthrobacter nicotinovorans [Chiribau 2006]

Expression:
- gene encoding demethylating gamma-N-methylaminobutyrate oxidase mabO is located on megaplasmid pAO1 and forms an operon with purU- and folD-like genes. Transcripts of the purU-mabO-folD operon can only be detected in bacteria grown in the presence of nicotine. Transcription of the operon is controlled by transcriptional regulator PmfR; Paenarthrobacter nicotinovorans [Chiribau 2005]
- up-regulated (expression only upon growth in presence of nicotine); Paenarthrobacter nicotinovorans [Chiribau 2004]

Variants:
- H67A (mutation results in resulted in a protein without covalently bound flavin. Mutant protein contains noncovalently bound flavin and exhibits 10% of the enzyme activity of the wild-type); Paenarthrobacter nicotinovorans [Chiribau 2004]
- W66S (mutation results in resulted in a protein without covalently bound flavin and complete loss of actiovity); Paenarthrobacter nicotinovorans [Chiribau 2004]

Subunits:
- monomer (1 * 90000, SDS-PAGE, 1 * 89395, calculated); Paenarthrobacter nicotinovorans [Chiribau 2004]

Molecular weight:
- 89395 Da (1 * 90000, SDS-PAGE, 1 * 89395, calculated); Paenarthrobacter nicotinovorans [Chiribau 2004]
- 90000 Da (gel filtration); Paenarthrobacter nicotinovorans [Chiribau 2004]

pH optimum:
- 8-10; Paenarthrobacter nicotinovorans [Chiribau 2004]

Cloning:
- expression in Escherichia coli; Paenarthrobacter nicotinovorans [Chiribau 2004]

Names used:
- gamma-N-methylaminobutanoate oxidase; Paenarthrobacter nicotinovorans [Chiribau 2004]
- gamma-N-methylaminobutyrate oxidase; Paenarthrobacter nicotinovorans [Chiribau 2004]
- mabO; Paenarthrobacter nicotinovorans [Chiribau 2004]

References:
[Chiribau 2004] Chiribau, C.; Sandu, C.; Fraaije, M.; Schiltz, E.; Brandsch, R. A novel gamma-N-methylaminobutyrate demethylating oxidase involved in catabolism of the tobacco alkaloid nicotine by Arthrobacter nicotinovorans pAO1 (2004), Eur. J. Biochem., 271, 4677-4684.
[Chiribau 2006] Chiribau, C.; Mihasan, M.; Ganas, P.; Igloi, G.; Artenie, V.; Brandsch, R. Final steps in the catabolism of nicotine (2006), FEBS J., 273, 1528-1536.
[Chiribau 2005] Chiribau, C.; Sandu, C.; Igloi, G.; Brandsch, R. Characterization of PmfR, the transcriptional activator of the pAO1-borne purU-mabO-folD operon of Arthrobacter nicotinovorans (2005), J. Bacteriol., 187, 3062-3070.